SynGO synapse annotation of Rpl18
GO-CAM causal activity model. Organism: Rattus norvegicus.
Rationale: 374 different proteins that copurify with a PSD fraction where identfied by LC-MS/MS. RL18_RAT was found among these proteins. For proteins coming from datasets derived from PSD (detergent-resistant synaptic junctions) preparations without defined selection / enrichment of the pre- or postsynaptic compartment we cannot assign these proteins to excitatory and/or inhibitory nor to the presynapse or / and postsynapse without further information.. Experimental description: "PSD fractions were prepared from rat forebrains largely as previously described (4, 9)." p. 21004
Gene products: Rpl18

Annotated activities:
1. activity of Rpl18 [cell fractionation, mass spectrometry: PMID 15020595]
   occurs in: synapse (part of forebrain) [PMID 15020595]